Pomt1 (MGI:MGI:2138994)
Organism: Mus musculus
Type: Gene Ontology causal activity model

Annotated activities:
- Pomt1 acts causally upstream of or within extracellular matrix organization (occurs in Reichert's membrane) [PMID 15383666]
Other statements:
- Pomt1 (located in acrosomal vesicle (part of testis; part of spermatid)) [PMID 17456771]
- Pomt1 (located in sarcoplasmic reticulum (part of cell of skeletal muscle; part of heart)) [PMID 17456771]
- Pomt1 (located in sarcoplasmic reticulum (part of heart; part of cardiac muscle cell)) [PMID 17456771]